A KEGG ortholog group

Functional classification
  KEGG Orthology (KO) > Brite Hierarchies > Protein families: signaling and cellular processes > G protein-coupled receptors
  G protein-coupled receptors > Rhodopsin family > Others > Orphan GPCRs / unclassified GPCRs

Name of this ortholog: G protein-coupled receptor 52
KEGG ortholog K08407
Symbol: GPR52

Genes in model organisms
  Homo sapiens (human): GPR52
  Mus musculus (house mouse): Gpr52
  Rattus norvegicus (rat): Gpr52
  Danio rerio (zebrafish): gpr52

Cross-references
  GO: 0001588

References
  Sawzdargo M et al. Identification and cloning of three novel human G protein-coupled receptor genes GPR52, PsiGPR53 and GPR55: GPR55 is extensively expressed in human brain. Brain Res Mol Brain Res 64:193-8 (1999) PMID:9931487
